tead1a (ZFIN:ZDB-GENE-040426-2101)
Organism: Danio rerio
Type: Gene Ontology causal activity model

Annotated activities:
- tead1a has protein binding; input yap1 [physical interaction: PMID 26209646]